Organism: Bradyrhizobium sp. BTAi1
Source: RegPrecise 3
Regulator type: Transcription factor
Regulation mode: activator
Size: 1 genes in 1 operons
Method: comparative genomics reconstruction; positions are relative to the first gene's start codon

Regulated operons:
- cadA. Site: CTCCTCTAGCGACTAGAGGAC at -46 (score 6.2). Genes: cadA (BBta_7421): Lead, cadmium, zinc and mercury transporting ATPase (EC 3.6.3.3).

Regulon: CadR-PbrR regulon
Biological process: Lead resistance; Cadmium resistance
Effector: Lead ion, (Pb2+); Cadmium, ion (Cd2+)
Regulator family: MerR
Regulog: CadR-PbrR - Rhizobiales
